AKAP9: innate immunity interactions
Curated in InnateDB. Organism: Homo sapiens.

RNF2 (RING1B) physically associates with AKAP9 (physical association). anti bait coimmunoprecipitation, epithelial cell, prostate gland, PMID 24457600